One subsystem of OptFlux repository model iHZ565, a genome-scale metabolic model of Sinorhizobium meliloti 1021: 23 reactions and 35 genes.

1. glucose-1-phosphate adenylyltransferase, EC 2.7.7.27
   ATP + D-Glucose 1-phosphate + H+ => ADPglucose + Diphosphate  (cytosol)
   Genes: SMc03923

2. glycogen synthase (ADPGlc), EC 2.4.1.21
   ADPglucose => ADP + Glycogen C6H10O5 + H+  (cytosol)
   Genes: (SMc03924) and (SM_b20704)

3. acetyl-CoA synthetase, EC 6.2.1.1
   Acetate + ATP + CoA => Acetyl-CoA + AMP + Diphosphate  (cytosol)
   Genes: (SMc00741) or (SMc04093)

4. pyruvate dehydrogenase (dihydrolipoamide) reversible, EC 2.3.1.12
   S-Acetyldihydrolipoamide + CoA <=> Acetyl-CoA + Dihydrolipoamide  (cytosol)
   Genes: SMc01032

5. phosphotransacetylase, EC 2.3.1.8
   Acetyl-CoA + Phosphate <=> Acetyl phosphate + CoA  (cytosol)
   Genes: SM_b21532

6. acetate kinase, EC 2.7.2.1
   Acetate + ATP <=> Acetyl phosphate + ADP  (cytosol)
   Genes: SM_b21184

7. pyruvate dehydrogenase (dihydrolipoamide dehydrogenase), EC 1.8.1.4
   Dihydrolipoamide + NAD+ => H+ + Lipoamide + NADH  (cytosol)
   Genes: (SMc01035) or (SMc02487) or (SMc03204)

8. pyruvate dehydrogenase (lipoamide), EC 1.2.4.1
   H+ + Lipoamide + Pyruvate => S-Acetyldihydrolipoamide + CO2  (cytosol)
   Genes: (SMc01030) and (SMc01031)

9. phosphoglycerate mutase, EC 5.4.2.1
   D-Glycerate 2-phosphate <=> 3-Phospho-D-glycerate  (cytosol)
   Genes: (SMa0527) or (SMc02838)

10. phosphoglycerate kinase, EC 2.7.2.3
   3-Phospho-D-glycerate + ATP <=> 3-Phospho-D-glyceroyl phosphate + ADP  (cytosol)
   Genes: SMc03981

11. glyceraldehyde-3-phosphate dehydrogenase, EC 1.2.1.12
   Glyceraldehyde 3-phosphate + NAD+ + Phosphate <=> 3-Phospho-D-glyceroyl phosphate + H+ + NADH  (cytosol)
   Genes: SMc03979

12. enolase, EC 4.2.1.11
   D-Glycerate 2-phosphate <=> H2O + Phosphoenolpyruvate  (cytosol)
   Genes: SMc01028

13. pyruvate kinase, EC 2.7.1.40
   ADP + H+ + Phosphoenolpyruvate => ATP + Pyruvate  (cytosol)
   Genes: SMc04005

14. pyruvate carboxylase, EC 6.4.1.1
   ATP + Bicarbonate + Pyruvate => ADP + H+ + Oxaloacetate + Phosphate  (cytosol)
   Genes: SMc03895

15. malate dehydrogenase, EC 1.1.1.37
   L-Malate + NAD+ <=> H+ + NADH + Oxaloacetate  (cytosol)
   Genes: SMc02479

16. phosphoenolpyruvate synthase, EC 2.7.9.1
   ATP + H2O + Pyruvate => AMP + 2 H+ + Phosphoenolpyruvate + Phosphate  (cytosol)
   Genes: SMc00025

17. phosphoglucomutase, EC 5.4.2.2
   D-Glucose 1-phosphate <=> D-Glucose 6-phosphate  (cytosol)
   Genes: (SM_b21081) or (SMc03925)

18. glucose-6-phosphate isomerase, EC 5.3.1.9
   D-Glucose 6-phosphate <=> D-Fructose 6-phosphate  (cytosol)
   Genes: (SM_b20857) or (SMc02042) or (SMc02163)

19. phosphofructokinase, EC 2.7.1.90
   ATP + D-Fructose 6-phosphate => ADP + D-Fructose 1,6-bisphosphate + H+  (cytosol)
   Genes: SMc01852

20. fructose-bisphosphatase, EC 3.1.3.11
   D-Fructose 1,6-bisphosphate + H2O => D-Fructose 6-phosphate + Phosphate  (cytosol)
   Genes: SM_b20202

21. fructose-bisphosphate aldolase, EC 4.1.2.13
   D-Fructose 1,6-bisphosphate <=> Dihydroxyacetone phosphate + Glyceraldehyde 3-phosphate  (cytosol)
   Genes: (SM_b20199) or (SM_b21192) or (SMc03983)

22. triose-phosphate isomerase, EC 5.3.1.1
   Dihydroxyacetone phosphate <=> Glyceraldehyde 3-phosphate  (cytosol)
   Genes: (SMc01023) or (SMc01614)

23. malic enzyme (NAD)(ADD), EC 1.1.1.39
   L-Malate + NAD+ => CO2 + NADH + Pyruvate  (cytosol)
   Genes: SMc00169

Subsystem: Glycolysis / Gluconeogenesis